# CALS5
Organism: Arabidopsis thaliana
Protein name: Callose synthase 5

Ligands in cell-cell communication lists:
1. QRT3 (Polygalacturonase QRT3): listed by PlantPhoneDB; from STRING
2. XTH16 (Probable xyloglucan endotransglucosylase/hydrolase protein 16): listed by PlantPhoneDB; from interactome2.0